nr2f1b (ZFIN:ZDB-GENE-040426-1438)
Organism: Danio rerio
Type: Gene Ontology causal activity model

Annotated activities:
- nr2f1b acts causally upstream of or within vasculature development [mutant phenotype: PMID 26572615]
- nr2f1b acts causally upstream of or within venous blood vessel development [mutant phenotype: PMID 26572615]